ASAH2B (N-acylsphingosine amidohydrolase (non-lysosomal ceramidase) 2B)
Signalling relations curated in SPIKE. Organism: Homo sapiens.

Upstream: CREBBP activates (+) ASAH2B by acetylation [Allis 2007, PMID 18022353]